A mathematical model (Homo sapiens)

Compartments: cyt (size 2) NCIT:C13226; nuc (size 1) NCIT:C13197

Species
- TGFb_TGFR1_surface [cyt]: symbol TGFb_R1_surface; initial 23.9916; UniProt P36897 TGFBR1; UniProt P01137 TGFB1; NCIT:C13376; GO:0070021
- TGFb_TGFR2_surface [cyt]: symbol TGFb_R2_surface; initial 7.45933; UniProt P01137 TGFB1; UniProt P37173 TGFBR2; NCIT:C13376; GO:0070021
- TGFb_TGFR1_endo [cyt]: symbol TGFb_R1_endo; initial 18.6292; UniProt P01137 TGFB1; UniProt P36897 TGFBR1; GO:0016197; GO:0070021
- TGFb_TGFR2_endo [cyt]: symbol TGFb_R2_endo; initial 45.2615; UniProt P37173 TGFBR2; UniProt P01137 TGFB1; GO:0016197; GO:0070021
- TGFb [cyt]: initial 100; UniProt P01137 TGFB1
- TGFb_In [cyt]: initial 0; UniProt P01137 TGFB1; GO:0016197
- Active_TGFR2 [cyt]: symbol Active_R2; initial 0; UniProt P37173 TGFBR2; NCIT:C45329
- Active_TGFb-TGFR1-TGFR2 [cyt]: symbol Active_Rec; initial 0; UniProt P01137 TGFB1; UniProt P36897 TGFBR1; UniProt P37173 TGFBR2; NCIT:C45329
- Active_TGFb-TGFR1-TGFR2_endo [cyt]: symbol Active_Rec_endo; initial 0; UniProt P01137 TGFB1; UniProt P36897 TGFBR1; UniProt P37173 TGFBR2; NCIT:C45329; GO:0016197
- Inactive_TGFb-TGFR1-TGFR2 [cyt]: symbol Inactive_Rec; initial 0; UniProt P36897 TGFBR1; UniProt P01137 TGFB1; UniProt P37173 TGFBR2; NCIT:C154407
- pSMAD2_c [cyt]: symbol pS2_c; initial 0; UniProt Q15796 SMAD2; NCIT:C13226; PR:000037070
- SMAD2_c [cyt]: symbol S2_c; initial 1057.98; UniProt Q15796 SMAD2; NCIT:C13226
- SMAD4_c [cyt]: symbol S4_c; initial 424.728; UniProt Q13485 SMAD4; NCIT:C13226
- pSMAD2_pSMAD2_SMAD4_c [cyt]: symbol pS2_pS2_S4_c; initial 0; UniProt Q15796 SMAD2; UniProt Q13485 SMAD4; NCIT:C13226; PR:000037070
- pSMAD2_trimer_c [cyt]: symbol pS2_pS2_pS2_c; initial 0; UniProt Q15796 SMAD2; PR:000037070; NCIT:C13226; GO:0070206
- SMAD7_mRNA [cyt]: symbol Smad7mRNA; initial 0.0392905; UniProt O15105 SMAD7
- SMAD7_mRNA1 [nuc]: symbol Smad7mRNA1; initial 0.255632; UniProt O15105 SMAD7
- SMAD7 [cyt]: symbol S7; initial 12.1576; UniProt O15105 SMAD7
- pSMAD2_n [nuc]: symbol pS2_n; initial 0; UniProt Q15796 SMAD2; NCIT:C13197; PR:000037070
- pSMAD2_pSMAD2_SMAD4_n [nuc]: symbol pS2_pS2_S4_n; initial 0; UniProt Q13485 SMAD4; UniProt Q15796 SMAD2; NCIT:C13197; PR:000037070
- pSMAD2_trimer_n [nuc]: symbol pS2_pS2_pS2_n; initial 0; UniProt Q15796 SMAD2; NCIT:C13197; PR:000037070
- SMAD2_n [nuc]: symbol S2_n; initial 437.497; UniProt Q15796 SMAD2; NCIT:C13197
- SMAD4_n [nuc]: symbol S4_n; initial 40.1379; UniProt Q13485 SMAD4; NCIT:C13197

Reactions
1. reaction1: TGFb [cyt] => (nothing)
   modifier: TGFb_TGFR2_surface [cyt] (raises the rate)
   rate = cyt * Function_for_reaction1(TGFb, TGFb_R2_surface, k_medium, kf_R2_activation)
   NCIT:C20139
2. reaction2: TGFb_TGFR2_surface [cyt] => (nothing)
   modifier: TGFb [cyt] (raises the rate)
   rate = cyt * Function_for_reaction2(TGFb, TGFb_R2_surface, kf_R2_activation)
   GO:0001881
3. reaction3: (nothing) => Active_TGFR2 [cyt]
   modifiers: TGFb [cyt] (raises the rate), TGFb_TGFR2_surface [cyt] (raises the rate)
   rate = cyt * Function_for_reaction3(TGFb, TGFb_R2_surface, kf_R2_activation)
   NCIT:C40702
4. reaction4: Active_TGFR2 [cyt] => (nothing)
   rate = cyt * Function_for_reaction4(Active_R2, index_kb_R2, kf_R2_activation)
   GO:0032801
5. reaction5: (nothing) => TGFb_TGFR2_surface [cyt]
   modifier: Active_TGFR2 [cyt] (raises the rate)
   rate = cyt * Function_for_reaction5(Active_R2, index_kb_R2, kf_R2_activation)
   GO:0034394
6. reaction6: (nothing) => TGFb [cyt]
   modifier: Active_TGFR2 [cyt] (raises the rate)
   rate = cyt * Function_for_reaction6(Active_R2, index_kb_R2, k_medium, kf_R2_activation)
7. reaction7: TGFb_TGFR1_surface [cyt] + Active_TGFR2 [cyt] => Active_TGFb-TGFR1-TGFR2 [cyt]
   rate = cyt * kf_R1_activation * TGFb_R1_surface * Active_R2
8. reaction8: Active_TGFb-TGFR1-TGFR2 [cyt] => TGFb_TGFR1_surface [cyt] + Active_TGFR2 [cyt]
   rate = cyt * Function_for_reaction8(Active_Rec, index_kb_R1, kf_R1_activation)
9. reaction9: Active_TGFb-TGFR1-TGFR2_endo [cyt] => TGFb_TGFR1_endo [cyt] + TGFb_In [cyt]
   rate = cyt * kdeg_R2 * Active_Rec_endo
   GO:0001881
10. reaction10: Active_TGFb-TGFR1-TGFR2_endo [cyt] => TGFb_TGFR2_endo [cyt] + TGFb_In [cyt]
   rate = cyt * kdeg_R1 * Active_Rec_endo
   GO:0001881
11. reaction11: Active_TGFb-TGFR1-TGFR2_endo [cyt] => TGFb_TGFR1_endo [cyt] + TGFb_TGFR2_endo [cyt]
   rate = cyt * kin_deg_Ligand * Active_Rec_endo
   GO:0001881
12. reaction12: TGFb_TGFR1_endo [cyt] => (nothing)
   rate = cyt * kdeg_R1 * TGFb_R1_endo
13. reaction13: TGFb_TGFR2_endo [cyt] => (nothing)
   rate = cyt * kdeg_R2 * TGFb_R2_endo
14. reaction14: Active_TGFb-TGFR1-TGFR2 [cyt] + SMAD7 [cyt] => Inactive_TGFb-TGFR1-TGFR2 [cyt]
   rate = cyt * kf_Seq_S7_Rec * Active_Rec * S7
15. reaction15: Inactive_TGFb-TGFR1-TGFR2 [cyt] => Active_TGFb-TGFR1-TGFR2 [cyt] + SMAD7 [cyt]
   rate = cyt * Function_for_reaction15(Inactive_Rec, index_seq_kb, kf_Seq_S7_Rec)
   GO:0001881
16. reaction16: Inactive_TGFb-TGFR1-TGFR2 [cyt] => TGFb_TGFR1_endo [cyt] + TGFb_TGFR2_endo [cyt] + SMAD7 [cyt]
   rate = cyt * Function_for_reaction16(Inactive_Rec, index_induced_ligand_deg, kin_deg_Ligand)
   GO:0001881
17. reaction17: Inactive_TGFb-TGFR1-TGFR2 [cyt] => TGFb_TGFR1_endo [cyt] + TGFb_In [cyt] + SMAD7 [cyt]
   rate = cyt * Function_for_reaction17(Inactive_Rec, index_induced_R2_deg, kdeg_R2)
   GO:0001881
18. reaction18: TGFb_TGFR1_surface [cyt] => TGFb_TGFR1_endo [cyt]
   rate = cyt * k_in_R1_C6 * TGFb_R1_surface
   GO:0048227
19. reaction19: TGFb_TGFR2_surface [cyt] => TGFb_TGFR2_endo [cyt]
   rate = cyt * k_in_R2_C6 * TGFb_R2_surface
   GO:0048227
20. reaction20: TGFb_TGFR1_endo [cyt] => TGFb_TGFR1_surface [cyt]
   rate = cyt * Function_for_reaction20_4_0(TGFb_R1_endo, index_k_out_1_relative_speed_C6, k_in_R1_C6)
   GO:1990126
21. reaction21: TGFb_TGFR2_endo [cyt] => TGFb_TGFR2_surface [cyt]
   rate = cyt * Function_for_reaction21_4_0(TGFb_R2_endo, index_k_out_2_relative_speed_C6, k_in_R2_C6)
   GO:1990126
22. reaction22: Active_TGFb-TGFR1-TGFR2 [cyt] => Active_TGFb-TGFR1-TGFR2_endo [cyt]
   rate = cyt * Function_for_reaction22_4_0(Active_Rec, index_active_Rec_internalize_C6, k_in_R1_C6)
   GO:0048227
23. reaction23: Active_TGFb-TGFR1-TGFR2_endo [cyt] => TGFb_TGFR1_endo [cyt] + TGFb_TGFR2_endo [cyt] + TGFb_In [cyt]
   rate = cyt * k_disso_Active_Rec * Active_Rec_endo
   GO:0001881
24. reaction24: TGFb_In [cyt] => (nothing)
   rate = cyt * kin_deg_Ligand * TGFb_In
25. reaction25: TGFb [cyt] => (nothing)
   rate = cyt * kout_deg_Ligand_100pM * TGFb
26. reaction26: SMAD2_c [cyt] => pSMAD2_c [cyt]
   modifier: Active_TGFb-TGFR1-TGFR2_endo [cyt] (raises the rate)
   rate = cyt * Function_for_reaction26(Active_Rec_endo, S2_c, k_phosphorylation)
27. reaction27: 2 pSMAD2_c [cyt] + SMAD4_c [cyt] => pSMAD2_pSMAD2_SMAD4_c [cyt]
   rate = cyt * kf_trimmer * pS2_c^2 * S4_c
   GO:0070208
28. reaction28: pSMAD2_pSMAD2_SMAD4_c [cyt] => 2 pSMAD2_c [cyt] + SMAD4_c [cyt]
   rate = cyt * kb_trimmer * pS2_pS2_S4_c
29. reaction29: 2 pSMAD2_n [nuc] + SMAD4_n [nuc] => pSMAD2_pSMAD2_SMAD4_n [nuc]
   rate = nuc * kf_trimmer * pS2_n^2 * S4_n
   GO:0070208
30. reaction30: pSMAD2_pSMAD2_SMAD4_n [nuc] => 2 pSMAD2_n [nuc] + SMAD4_n [nuc]
   rate = nuc * kb_trimmer * pS2_pS2_S4_n
31. reaction31: 3 pSMAD2_c [cyt] => pSMAD2_trimer_c [cyt]
   rate = cyt * Function_for_reaction31_2(index_kf_homotrimer, kf_trimmer, pS2_c)
   GO:0070207
32. reaction32: pSMAD2_trimer_c [cyt] => 3 pSMAD2_c [cyt]
   rate = cyt * Function_for_reaction32_3(index_kb_homotrimer, kb_trimmer, pS2_pS2_pS2_c)
   GO:0070207
33. reaction33: 3 pSMAD2_n [nuc] => pSMAD2_trimer_n [nuc]
   rate = nuc * Function_for_reaction33_2(index_kf_homotrimer, kf_trimmer, pS2_n)
34. reaction34: pSMAD2_trimer_n [nuc] => 3 pSMAD2_n [nuc]
   rate = nuc * Function_for_reaction34_2(index_kb_homotrimer, kb_trimmer, pS2_pS2_pS2_n)
35. reaction35: SMAD2_c [cyt] => SMAD2_n [nuc]
   rate = Function_for_reaction35_5_0(S2_c, S2_import_to_nuc_C6, cyt)
   GO:0006606
36. reaction36: SMAD2_n [nuc] => SMAD2_c [cyt]
   rate = Function_for_reaction36_5_0(S2_export_from_nuc_C6, S2_n, nuc)
   GO:0006611
37. reaction37: SMAD4_c [cyt] => SMAD4_n [nuc]
   rate = Function_for_reaction37_5_0(S4_c, S4_import_to_nuc_C6, cyt)
   GO:0006606
38. reaction38: SMAD4_n [nuc] => SMAD4_c [cyt]
   rate = Function_for_reaction38_5_0(S4_export_from_nuc_C6, S4_n, nuc)
   GO:0006611
39. reaction39: pSMAD2_c [cyt] => pSMAD2_n [nuc]
   rate = Function_for_reaction39_5_0(S2_import_to_nuc_C6, cyt, pS2_c)
   GO:0006606
40. reaction40: pSMAD2_n [nuc] => pSMAD2_c [cyt]
   rate = Function_for_reaction40_5_0(S2_export_from_nuc_C6, nuc, pS2_n)
   GO:0006611
41. reaction41: pSMAD2_pSMAD2_SMAD4_c [cyt] => pSMAD2_pSMAD2_SMAD4_n [nuc]
   rate = Function_for_reaction41_2(Trimer_import_to_nuc, cyt, pS2_pS2_S4_c)
   GO:0006606
42. reaction42: pSMAD2_trimer_c [cyt] => pSMAD2_trimer_n [nuc]
   rate = Function_for_reaction42(Trimer_import_to_nuc, cyt, pS2_pS2_pS2_c)
   GO:0006606
43. reaction43: pSMAD2_n [nuc] => SMAD2_n [nuc]
   rate = nuc * k_Dephos_C6 * pS2_n
44. reaction44: pSMAD2_pSMAD2_SMAD4_n [nuc] => pSMAD2_n [nuc] + SMAD2_n [nuc] + SMAD4_n [nuc]
   rate = nuc * Function_for_reaction44_5_0(index_trimer_dephos, k_Dephos_C6, pS2_pS2_S4_n)
45. reaction45: (nothing) => SMAD2_c [cyt]
   rate = cyt * Function_for_reaction45_5_0(S2_export_from_nuc_C6, S2_import_to_nuc_C6, S2_total_C6, kdeg_S2)
46. reaction46: (nothing) => SMAD4_c [cyt]
   rate = cyt * Function_for_reaction46_5_0(S4_export_from_nuc_C6, S4_import_to_nuc_C6, S4_total_C6, kdeg_S4)
47. reaction47: (nothing) => TGFb_TGFR1_surface [cyt]
   rate = cyt * Function_for_reaction47_5_0(R1_total_C6, index_k_out_1_relative_speed_C6, k_in_R1_C6, kdeg_R1)
48. reaction48: (nothing) => TGFb_TGFR2_surface [cyt]
   rate = cyt * Function_for_reaction48_2_0(R2_total_C6, index_k_out_2_relative_speed_C6, k_in_R2_C6, kdeg_R2)
49. reaction51: (nothing) => SMAD7_mRNA1 [nuc]
   modifier: pSMAD2_pSMAD2_SMAD4_n [nuc] (raises the rate)
   rate = nuc * Function_for_reaction51_4_0(DRB, K_mran, S7KD, hill_fact1, k_induced_S7_production_C6, mRNA_prod_C6, pS2_pS2_S4_n)
   GO:0009299
50. reaction52: SMAD7_mRNA1 [nuc] => SMAD7_mRNA [cyt]
   rate = Function_for_reaction52_3(Smad7mRNA1, export_cytoplasm, nuc)
   GO:0006397
51. reaction53: (nothing) => SMAD7 [cyt]
   modifier: SMAD7_mRNA [cyt] (raises the rate)
   rate = cyt * Function_for_reaction53_2_0(Smad7mRNA, k_S7_protein_C6)
   GO:0009299
52. reaction54: SMAD2_c [cyt] => (nothing)
   rate = cyt * kdeg_S2 * S2_c
53. reaction55: SMAD2_n [nuc] => (nothing)
   rate = nuc * kdeg_S2 * S2_n
54. reaction56: pSMAD2_n [nuc] => (nothing)
   rate = nuc * kdeg_S2 * pS2_n
55. reaction57: pSMAD2_c [cyt] => (nothing)
   rate = cyt * kdeg_S2 * pS2_c
56. reaction58: SMAD4_c [cyt] => (nothing)
   rate = cyt * kdeg_S4 * S4_c
57. reaction59: SMAD4_n [nuc] => (nothing)
   rate = nuc * kdeg_S4 * S4_n
58. reaction60: pSMAD2_pSMAD2_SMAD4_c [cyt] => pSMAD2_c [cyt] + SMAD4_c [cyt]
   rate = cyt * kdeg_S2 * pS2_pS2_S4_c
59. reaction61: pSMAD2_pSMAD2_SMAD4_c [cyt] => 2 pSMAD2_c [cyt]
   rate = cyt * kdeg_S4 * pS2_pS2_S4_c
60. reaction62: pSMAD2_trimer_c [cyt] => 2 pSMAD2_c [cyt]
   rate = cyt * kdeg_S2 * pS2_pS2_pS2_c
61. reaction63: pSMAD2_pSMAD2_SMAD4_n [nuc] => pSMAD2_n [nuc] + SMAD4_n [nuc]
   rate = nuc * kdeg_S2 * pS2_pS2_S4_n
62. reaction64: pSMAD2_pSMAD2_SMAD4_n [nuc] => 2 pSMAD2_n [nuc]
   rate = nuc * kdeg_S4 * pS2_pS2_S4_n
63. reaction65: pSMAD2_trimer_n [nuc] => 2 pSMAD2_n [nuc]
   rate = nuc * kdeg_S2 * pS2_pS2_pS2_n
64. reaction66: SMAD7_mRNA1 [nuc] => (nothing)
   rate = nuc * kmRNA1deg_S7 * Smad7mRNA1
65. reaction67: SMAD7_mRNA [cyt] => (nothing)
   rate = cyt * kmRNAdeg_S7 * Smad7mRNA
66. reaction68: SMAD7 [cyt] => (nothing)
   rate = cyt * kdeg_S7 * S7

Rules and equations
- NUC_CYT_SMAD2 = (2 * pS2_pS2_S4_n + pS2_n + S2_n + 3 * pS2_pS2_pS2_n) / (2 * pS2_pS2_S4_c + pS2_c + S2_c + 3 * pS2_pS2_pS2_c)

Functions
- Function_for_reaction8(Active_Rec, index_kb_R1, kf_R1_activation) = Active_Rec * index_kb_R1 * kf_R1_activation
- Function_for_reaction21_4_0(TGFb_R2_endo, index_k_out_2_relative_speed_C6, k_in_R2_C6) = TGFb_R2_endo * index_k_out_2_relative_speed_C6 * k_in_R2_C6
- Function_for_reaction5(Active_R2, index_kb_R2, kf_R2_activation) = Active_R2 * index_kb_R2 * kf_R2_activation
- Function_for_reaction48_2_0(R2_total_C6, index_k_out_2_relative_speed_C6, k_in_R2_C6, kdeg_R2) = R2_total_C6 * k_in_R2_C6 * kdeg_R2^2 / (k_in_R2_C6 * kdeg_R2 + kdeg_R2^2 + index_k_out_2_relative_speed_C6 * k_in_R2_C6 * kdeg_R2)
- Function_for_reaction46_5_0(S4_export_from_nuc_C6, S4_import_to_nuc_C6, S4_total_C6, kdeg_S4) = S4_total_C6 * (S4_import_to_nuc_C6 * kdeg_S4 + S4_export_from_nuc_C6 * kdeg_S4 + kdeg_S4^2) / (2 * S4_import_to_nuc_C6 + S4_export_from_nuc_C6 + kdeg_S4)
- Function_for_reaction22_4_0(Active_Rec, index_active_Rec_internalize_C6, k_in_R1_C6) = Active_Rec * index_active_Rec_internalize_C6 * k_in_R1_C6
- Function_for_reaction35_5_0(S2_c, S2_import_to_nuc_C6, cyt) = cyt * S2_c * S2_import_to_nuc_C6
- Function_for_reaction32_3(index_kb_homotrimer, kb_trimmer, pS2_pS2_pS2_c) = index_kb_homotrimer * kb_trimmer * pS2_pS2_pS2_c
- Function_for_reaction2(TGFb, TGFb_R2_surface, kf_R2_activation) = TGFb * TGFb_R2_surface * kf_R2_activation
- Function_for_reaction3(TGFb, TGFb_R2_surface, kf_R2_activation) = TGFb * TGFb_R2_surface * kf_R2_activation
- Function_for_reaction17(Inactive_Rec, index_induced_R2_deg, kdeg_R2) = Inactive_Rec * index_induced_R2_deg * kdeg_R2
- Function_for_reaction33_2(index_kf_homotrimer, kf_trimmer, pS2_n) = index_kf_homotrimer * kf_trimmer * pS2_n^3
- Function_for_reaction36_5_0(S2_export_from_nuc_C6, S2_n, nuc) = nuc * S2_n * S2_export_from_nuc_C6
- Function_for_reaction38_5_0(S4_export_from_nuc_C6, S4_n, nuc) = nuc * S4_n * S4_export_from_nuc_C6
- Function_for_reaction15(Inactive_Rec, index_seq_kb, kf_Seq_S7_Rec) = Inactive_Rec * index_seq_kb * kf_Seq_S7_Rec
- Function_for_reaction1(TGFb, TGFb_R2_surface, k_medium, kf_R2_activation) = TGFb * TGFb_R2_surface * kf_R2_activation / k_medium
- Function_for_reaction6(Active_R2, index_kb_R2, k_medium, kf_R2_activation) = Active_R2 * index_kb_R2 * kf_R2_activation / k_medium
- Function_for_reaction34_2(index_kb_homotrimer, kb_trimmer, pS2_pS2_pS2_n) = index_kb_homotrimer * kb_trimmer * pS2_pS2_pS2_n
- Function_for_reaction20_4_0(TGFb_R1_endo, index_k_out_1_relative_speed_C6, k_in_R1_C6) = TGFb_R1_endo * index_k_out_1_relative_speed_C6 * k_in_R1_C6
- Function_for_reaction45_5_0(S2_export_from_nuc_C6, S2_import_to_nuc_C6, S2_total_C6, kdeg_S2) = S2_total_C6 * (S2_import_to_nuc_C6 * kdeg_S2 + S2_export_from_nuc_C6 * kdeg_S2 + kdeg_S2^2) / (2 * S2_import_to_nuc_C6 + S2_export_from_nuc_C6 + kdeg_S2)
- Function_for_reaction4(Active_R2, index_kb_R2, kf_R2_activation) = Active_R2 * index_kb_R2 * kf_R2_activation
- Function_for_reaction16(Inactive_Rec, index_induced_ligand_deg, kin_deg_Ligand) = Inactive_Rec * index_induced_ligand_deg * kin_deg_Ligand
- Function_for_reaction40_5_0(S2_export_from_nuc_C6, nuc, pS2_n) = nuc * S2_export_from_nuc_C6 * pS2_n
- Function_for_reaction39_5_0(S2_import_to_nuc_C6, cyt, pS2_c) = cyt * S2_import_to_nuc_C6 * pS2_c
- Function_for_reaction47_5_0(R1_total_C6, index_k_out_1_relative_speed_C6, k_in_R1_C6, kdeg_R1) = R1_total_C6 * k_in_R1_C6 * kdeg_R1^2 / (k_in_R1_C6 * kdeg_R1 + kdeg_R1^2 + index_k_out_1_relative_speed_C6 * k_in_R1_C6 * kdeg_R1)
- Function_for_reaction37_5_0(S4_c, S4_import_to_nuc_C6, cyt) = cyt * S4_c * S4_import_to_nuc_C6
- Function_for_reaction44_5_0(index_trimer_dephos, k_Dephos_C6, pS2_pS2_S4_n) = index_trimer_dephos * k_Dephos_C6 * pS2_pS2_S4_n
- Function_for_reaction51_4_0(DRB, K_mran, S7KD, hill_fact1, k_induced_S7_production_C6, mRNA_prod_C6, pS2_pS2_S4_n) = DRB * S7KD * (mRNA_prod_C6 + k_induced_S7_production_C6 * pS2_pS2_S4_n^hill_fact1 / (K_mran^hill_fact1 + pS2_pS2_S4_n^hill_fact1))
- Function_for_reaction26(Active_Rec_endo, S2_c, k_phosphorylation) = Active_Rec_endo * S2_c * k_phosphorylation
- Function_for_reaction52_3(Smad7mRNA1, export_cytoplasm, nuc) = nuc * Smad7mRNA1 * export_cytoplasm
- Function_for_reaction31_2(index_kf_homotrimer, kf_trimmer, pS2_c) = index_kf_homotrimer * kf_trimmer * pS2_c^3
- Function_for_reaction42(Trimer_import_to_nuc, cyt, pS2_pS2_pS2_c) = cyt * Trimer_import_to_nuc * pS2_pS2_pS2_c
- Function_for_reaction53_2_0(Smad7mRNA, k_S7_protein_C6) = Smad7mRNA * k_S7_protein_C6
- Function_for_reaction41_2(Trimer_import_to_nuc, cyt, pS2_pS2_S4_c) = cyt * Trimer_import_to_nuc * pS2_pS2_S4_c

Parameters
DRB = 1; K_mran = 223.586; R1_total_C6 = 42.6208; R2_total_C6 = 52.7209; S2_export_from_nuc_C6 = 1.98293; S2_import_to_nuc_C6 = 0.410099; S2_total_C6 = 1495.47; S4_export_from_nuc_C6 = 0.390971; S4_import_to_nuc_C6 = 0.0187008; S4_total_C6 = 464.866; S7KD = 1; Trimer_import_to_nuc = 0.144035
export_cytoplasm = 0.0304373; hill_fact1 = 3.9863; index_active_Rec_internalize_C6 = 1.0755; index_induced_R2_deg = 1.00038; index_induced_ligand_deg = 2.72107; index_k_out_1_relative_speed_C6 = 1.12131; index_k_out_2_relative_speed_C6 = 0.164003; index_kb_R1 = 1.6129; index_kb_R2 = 8.70499; index_kb_homotrimer = 0.0163922; index_kf_homotrimer = 4.48579; index_seq_kb = 0.000865132
index_trimer_dephos = 2.61014; k_Dephos_C6 = 0.130105; k_S7_protein_C6 = 0.316862; k_disso_Active_Rec = 0.0010394; k_in_R1_C6 = 0.352225; k_in_R2_C6 = 1.24718; k_induced_S7_production_C6 = 7.76909; k_medium = 2e+06; k_phosphorylation = 0.070156; kb_trimmer = 1.60773; kdeg_R1 = 0.0586584; kdeg_R2 = 0.00100039
kdeg_S2 = 0.000514084; kdeg_S4 = 0.00480203; kdeg_S7 = 0.00102402; kf_R1_activation = 4.98549; kf_R2_activation = 4.95559; kf_Seq_S7_Rec = 0.882455; kf_trimmer = 4.81425; kin_deg_Ligand = 0.720182; kmRNA1deg_S7 = 0.00523181; kmRNAdeg_S7 = 0.0990158; kout_deg_Ligand_100pM = 0.000361896; mRNA_prod_C6 = 0.00911818

Initial assignments
- TGFb_R1_surface = R1_total_C6 * kdeg_R1 * (kdeg_R1 + index_k_out_1_relative_speed_C6 * k_in_R1_C6) / (k_in_R1_C6 * kdeg_R1 + kdeg_R1^2 + index_k_out_1_relative_speed_C6 * k_in_R1_C6 * kdeg_R1)
- TGFb_R2_surface = R2_total_C6 * kdeg_R2 * (kdeg_R2 + index_k_out_2_relative_speed_C6 * k_in_R2_C6) / (k_in_R2_C6 * kdeg_R2 + kdeg_R2^2 + index_k_out_2_relative_speed_C6 * k_in_R2_C6 * kdeg_R2)
- TGFb_R1_endo = R1_total_C6 * k_in_R1_C6 * kdeg_R1 / (k_in_R1_C6 * kdeg_R1 + kdeg_R1^2 + index_k_out_1_relative_speed_C6 * k_in_R1_C6 * kdeg_R1)
- TGFb_R2_endo = R2_total_C6 * k_in_R2_C6 * kdeg_R2 / (k_in_R2_C6 * kdeg_R2 + kdeg_R2^2 + index_k_out_2_relative_speed_C6 * k_in_R2_C6 * kdeg_R2)
- S2_c = S2_total_C6 * (S2_export_from_nuc_C6 + kdeg_S2) / (2 * S2_import_to_nuc_C6 + S2_export_from_nuc_C6 + kdeg_S2)
- S4_c = S4_total_C6 * (S4_export_from_nuc_C6 + kdeg_S4) / (2 * S4_import_to_nuc_C6 + S4_export_from_nuc_C6 + kdeg_S4)
- Smad7mRNA = export_cytoplasm * mRNA_prod_C6 / (2 * kmRNAdeg_S7 * (export_cytoplasm + kmRNA1deg_S7))
- Smad7mRNA1 = mRNA_prod_C6 / (export_cytoplasm + kmRNA1deg_S7)
- S7 = export_cytoplasm * k_S7_protein_C6 * mRNA_prod_C6 / (2 * kdeg_S7 * kmRNAdeg_S7 * (export_cytoplasm + kmRNA1deg_S7))
- S2_n = 2 * S2_total_C6 * S2_import_to_nuc_C6 / (2 * S2_import_to_nuc_C6 + S2_export_from_nuc_C6 + kdeg_S2)
- S4_n = 2 * S4_total_C6 * S4_import_to_nuc_C6 / (2 * S4_import_to_nuc_C6 + S4_export_from_nuc_C6 + kdeg_S4)

This is Strasen2018 - TGFb SMAD Signalling Class 6 (BioModels BIOMD0000001003).

Organism: Homo sapiens
Publication: PMID 29371237
Annotated as: GO:0038105, GO:0007179

simulating class 6 signalling